Network: ACTH-cortisol signaling pathway
KEGG network element N00297, Homo sapiens
Type: Reference

Definition:
ACTH -> (MC2R+MRAP) -> GNAS -> ADCY -> cAMP -> PKA -> (NR5A1,NR4A1,SP1,PBX1,CREB) => (STAR,CYP11B1) -> Cortisol

Steps:
(1) ACTH (POMC) activates (MC2R+MRAP).
(2) (MC2R+MRAP) activates GNAS.
(3) GNAS activates ADCY (ADCY1, ADCY2, ADCY3, ADCY4, ADCY5, ADCY6, ADCY7, ADCY8, ADCY9).
(4) ADCY leads to cAMP (3', 5'-Cyclic AMP).
(5) cAMP activates PKA (PRKACA+PRKACB+PRKACG).
(6) PKA activates (NR5A1,NR4A1,SP1,PBX1,CREB) (NR5A1, NR4A1, SP1, PBX1, CREB3, CREB1, ATF2, ATF6B, CREB3L4, ATF4, CREB3L2, CREB3L3, CREB3L1, CREB5).
(7) (NR5A1,NR4A1,SP1,PBX1,CREB) induces expression of (STAR,CYP11B1).
(8) (STAR,CYP11B1) leads to Cortisol.

Metabolites:
3',5'-Cyclic AMP (C00575)
Cortisol (C00735)

Genes:
POMC; proopiomelanocortin (GeneID 5443)
MC2R; melanocortin 2 receptor (GeneID 4158)
MRAP; melanocortin 2 receptor accessory protein (GeneID 56246)
GNAS; GNAS complex locus (GeneID 2778)
ADCY1; adenylate cyclase 1 (GeneID 107)
ADCY2; adenylate cyclase 2 (GeneID 108)
ADCY3; adenylate cyclase 3 (GeneID 109)
ADCY4; adenylate cyclase 4 (GeneID 196883)
ADCY5; adenylate cyclase 5 (GeneID 111)
ADCY6; adenylate cyclase 6 (GeneID 112)
ADCY7; adenylate cyclase 7 (GeneID 113)
ADCY8; adenylate cyclase 8 (GeneID 114)
ADCY9; adenylate cyclase 9 (GeneID 115)
PRKACA; protein kinase cAMP-activated catalytic subunit alpha (GeneID 5566)
PRKACB; protein kinase cAMP-activated catalytic subunit beta (GeneID 5567)
PRKACG; protein kinase cAMP-activated catalytic subunit gamma (GeneID 5568)
NR5A1; nuclear receptor subfamily 5 group A member 1 (GeneID 2516)
NR4A1; nuclear receptor subfamily 4 group A member 1 (GeneID 3164)
SP1; Sp1 transcription factor (GeneID 6667)
PBX1; PBX homeobox 1 (GeneID 5087)
CREB3; cAMP responsive element binding protein 3 (GeneID 10488)
CREB1; cAMP responsive element binding protein 1 (GeneID 1385)
ATF2; activating transcription factor 2 (GeneID 1386)
ATF6B; activating transcription factor 6 beta (GeneID 1388)
CREB3L4; cAMP responsive element binding protein 3 like 4 (GeneID 148327)
ATF4; activating transcription factor 4 (GeneID 468)
CREB3L2; cAMP responsive element binding protein 3 like 2 (GeneID 64764)
CREB3L3; cAMP responsive element binding protein 3 like 3 (GeneID 84699)
CREB3L1; cAMP responsive element binding protein 3 like 1 (GeneID 90993)
CREB5; cAMP responsive element binding protein 5 (GeneID 9586)
STAR; steroidogenic acute regulatory protein (GeneID 6770)
CYP11B1; cytochrome P450 family 11 subfamily B member 1 (GeneID 1584)

Network maps:
CRH-ACTH-cortisol signaling (nt06310)
Cushing syndrome (nt06360)

Pathways:
Cortisol synthesis and secretion (hsa04927)

References:
Gallo-Payet N and Battista MC. Steroidogenesis-adrenal cell signal transduction. Compr Physiol 4:889-964 (2014) doi:10.1002/cphy.c130050
Bandulik S et al. Two-pore domain potassium channels in the adrenal cortex. Pflugers Arch 467:1027-42 (2015) doi:10.1007/s00424-014-1628-6
Lacroix A et al. Cushing's syndrome variants secondary to aberrant hormone receptors. Trends Endocrinol Metab 15:375-82 (2004) doi:10.1016/j.tem.2004.08.007
